Text mining of the figure suggests these Homo sapiens genes: BACE1, GFAP, SYT1

Caption: The figure summarizes major pathological pathways in Alzheimer’s disease and their related biomarkers. Amyloid-β alterations (Aβ42, Aβ42/Aβ40 ratio, BACE-1) contribute to plaque formation, while increased total and phosphorylated tau promote neurofibrillary tangles. Neuroinflammation involves activated microglia and astrocytes, indicated by sTREM-2, GFAP, and YKL-40. Synaptic impairment is reflected by neurogranin, SNAP-25, and SYT-1, and neuronal damage is marked by elevated NfL and NSE. These interconnected processes collectively drive neurodegeneration and cognitive decline in AD. The figure is adapted from [29]
Paper: Neuropeptides in the Management of Alzheimer’s Disease: From Pathophysiology to Therapeutic Opportunities. Shraddha Tiwari, et al. Int J Mol Sci. 2026 Apr;27(7). PMC13073722, F1
Pathway figure: Figure summarizes major pathological pathways in Alzheimer’s disease and their related biomarkers
